# angiopoietin-like 2 (ANGPTL2)
Organism: Homo sapiens

Receptors in cell-cell communication lists:
TEK (Angiopoietin-1 receptor): listed by Kirouac 2010